Lsm4 (MGI:MGI:1354692)
GO-CAM causal activity model. Organism: Mus musculus.

Other statements:
- Lsm4 (located in cytoplasm) [sequence similarity: PMID 15494374]
- Lsm4 (located in nucleoplasm) [sequence similarity: PMID 15494374]
- Lsm4 (part of spliceosomal complex) [sequence similarity: PMID 10629062]